S-adenosyl-L-methionine:(S)-coclaurine-N-methyltransferase
KEGG reaction R04692

Equation:
S-Adenosyl-L-methionine + (S)-Coclaurine <=> S-Adenosyl-L-homocysteine + (S)-N-Methylcoclaurine + H+

Compounds:
  S-Adenosyl-L-methionine (C00019, C15H22N6O5S)
  S-Adenosyl-L-homocysteine (C00021, C14H20N6O5S)
  H+ (C00080, H)
  (S)-N-Methylcoclaurine (C05176, C18H21NO3)
  (S)-Coclaurine (C06161, C17H19NO3)

Substrate-product pairs:
  S-Adenosyl-L-methionine / S-Adenosyl-L-homocysteine (RC00003)
  (S)-N-Methylcoclaurine / (S)-Coclaurine (RC01198)

Pathways:
  Isoquinoline alkaloid biosynthesis (map00950)
  Metabolic pathways (map01100)
  Biosynthesis of secondary metabolites (map01110)

Modules:
  Reticuline biosynthesis, dopamine + 4HPAA => (S)-reticuline (M00943)

Enzymes:
  (RS)-1-benzyl-1,2,3,4-tetrahydroisoquinoline N-methyltransferase (EC 2.1.1.115)
  (S)-coclaurine-N-methyltransferase (EC 2.1.1.140)

Orthologs:
  (RS)-1-benzyl-1,2,3,4-tetrahydroisoquinoline N-methyltransferase (CNMT, K13384)

Cross-references:
  RHEA: 17412
